BCL6: innate immunity interactions
Curated in InnateDB. Organism: Homo sapiens.

BCL6 physically associates with CCL11 gene (physical association; BCL6 DNA, CCL11 DNA). chromatin immunoprecipitation assay, epithelial cell of lung, lung adenocarcinoma cell line, PMID 21801248
BCL6 physically associates with CCL13 gene (physical association; BCL6 DNA, CCL13 DNA). chromatin immunoprecipitation assay, epithelial cell of lung, lung adenocarcinoma cell line, PMID 21801248
BCL6 physically associates with CCL2 gene (physical association; BCL6 DNA, CCL2 RNA). chromatin immunoprecipitation assay, epithelial cell of lung, lung adenocarcinoma cell line, PMID 21801248
BCL6 physically associates with CCL7 gene (physical association; BCL6 DNA, CCL7 RNA). chromatin immunoprecipitation assay, epithelial cell of lung, lung adenocarcinoma cell line, PMID 21801248
BCL6 physically associates with CCL8 gene (physical association; BCL6 DNA, CCL8 DNA). chromatin immunoprecipitation assay, epithelial cell of lung, lung adenocarcinoma cell line, PMID 21801248
GATA3 physically associates with the BCL6 gene (physical association; BCL6 DNA). chromatin immunoprecipitation assay, T-helper 1 cell, peripheral blood, PMID 23232398
GATA3 physically associates with the BCL6 gene (physical association; BCL6 DNA). chromatin immunoprecipitation assay, T-helper 2 cell, peripheral blood, PMID 23232398
TBX21 (T-bet) physically associates with the BCL6 gene (physical association; BCL6 DNA). chromatin immunoprecipitation assay, T-helper 1 cell, peripheral blood, PMID 23232398